CDH18 (Homo sapiens): relations recorded in Comparative Toxicogenomics Database
Gene-to-gene relations here were derived automatically, often by joining two papers through a shared chemical. They need not mean that one gene acts on the other.

CDH18 has its expression controlled by NOG [PMID 27188386].
CDH18 is affected by 17alpha-ethynylestradiol [PMID 18936297, 20170705]; 17beta-estradiol [PMID 17555868]; N(alpha)-methyl-L-tryptophan [PMID 31054353]; N-methyl-4-phenylpyridinium [PMID 24810058]; S-(1,2-dichlorovinyl)-L-cysteine [PMID 33725128]; aflatoxin B1 [PMID 27153756, 30157460]; belinostat [PMID 26272509]; benzo[a]pyrene [PMID 27901495]; benzo[e]pyrene [PMID 30157460]; bis(2-ethylhexyl) phthalate [PMID 31163220]; bisphenol A [PMID 20170705, 31601247]; cyclosporin A [PMID 20106945]; dorsomorphin [PMID 27188386]; entinostat [PMID 26272509, 27188386]; fulvestrant [PMID 31601247]; lead(0) [PMID 28903495]; methapyrilene [PMID 30157460]; methylmercury chloride [PMID 28001369]; panobinostat [PMID 26272509, 27188386]; phenylmercury acetate [PMID 26272509, 27188386]; polychlorobiphenyl [PMID 21334430]; rotenone [PMID 29955902]; silicon dioxide [PMID 23806026]; trichostatin A [PMID 24935251]; valproic acid [PMID 23179753, 24383497, 24935251, 26272509, 27188386, 28001369].
CDH18 is affected by vorinostat [PMID 26272509, 27188386].